PI3K/Akt signaling pathway regulated by PTEN
An update on PTEN modulators – A patent review. Chandra S Boosani, et al. Expert Opin Ther Pat. ;29(11):881-889. PMC6817417, F1

PI3K/Akt signaling pathway regulated by PTEN. Different types of molecular mediators that were discussed in the present article were represented here. The approaches tested, and the type of regulatory molecules developed were shown at the target protein in the signaling pathway. The boxes and letters were highlighted in red to represent the type of inhibitory approach used which was discussed in the text. The highlights in green color represents that initiation or induction of the target protein was used to regulate the signaling pathway.

Possible Homo sapiens genes, matched automatically to the figure's text: PTEN, MTOR, MDM2
